# SA-57
Type: synthetic organic

Targets:
- αβ-Hydrolase 6 [Abhd6] (inhibitor, inhibition; pIC50 6.2; mouse; PMID 22860211)
- Fatty acid amide hydrolase [Faah] (inhibitor, inhibition; pIC50 8.5; mouse; PMID 22860211)
- Fatty acid amide hydrolase [FAAH] (inhibitor, inhibition; pIC50 8.7; human; PMID 22860211)
- monoacylglycerol lipase [Mgll] (inhibitor, inhibition; pIC50 6.4; mouse; PMID 22860211)
- monoacylglycerol lipase [MGLL] (inhibitor, inhibition; pIC50 5.8; human; PMID 22860211)